MNXR167811: reaction in the MetaNetX namespace

Reaction: hexadecanoate (MNXM108) + sn-glycerol 3-phosphocholine (MNXM1369256) + H(+) (MNXM1) = 1-hexadecanoyl-sn-glycero-3-phosphocholine (MNXM1107742) + H2O (WATER)
Mass and charge balanced.
Compounds:
- hexadecanoate (MNXM108; chebi:7896), C16H31O2, charge -1, SMILES CCCCCCCCCCCCCCCC(=O)[O-]
- sn-glycerol 3-phosphocholine (MNXM1369256; chebi:16870), C8H20NO6P, charge 0, SMILES C[N+](C)(C)CCOP(=O)([O-])OC[C@H](O)CO
- H(+) (MNXM1; mnx:PROTON), H, charge 1, SMILES [H+]
- 1-hexadecanoyl-sn-glycero-3-phosphocholine (MNXM1107742; chebi:72998), C24H50NO7P, charge 0, SMILES CCCCCCCCCCCCCCCC(=O)OC[C@@H](O)COP(=O)([O-])OCC[N+](C)(C)C
- H2O (WATER; mnx:WATER), H2O, charge 0, SMILES [H]O[H]

The same reaction in each source database:
- Rhea 40435: 1-hexadecanoyl-sn-glycero-3-phosphocholine + H2O = sn-glycerol 3-phosphocholine + hexadecanoate + H(+)
